AMP biosynthesis via salvage pathway in Mycobacterium sp. (strain KMS)

Class: Purine metabolism

Sub-pathway: AMP from ADP
Step 1 of 1: Adenylate kinase, gene adk (Mkms_1063), UniProt A1UBR9, EC 2.7.4.3
  AMP + ATP = 2 ADP [RHEA:12973]
  Location: Cytoplasm
  Evidence for the pathway: by sequence model

Sub-pathway: AMP from adenine
Step 1 of 1: Adenine phosphoribosyltransferase, gene apt (Mkms_2326), UniProt A1UFB6, EC 2.4.2.7
  AMP + diphosphate = 5-phospho-alpha-D-ribose 1-diphosphate + adenine [RHEA:16609]
  Location: Cytoplasm
  Function: Catalyzes a salvage reaction resulting in the formation of AMP, that is energically less costly than de novo synthesis.
  Evidence for the pathway: by sequence model
